MNXR95243: ACGALpts 1

Reaction: N-acetyl-D-galactosamine [side 1] + phosphoenolpyruvate [side 2] = N Acetyl D galactosamine 6 phosphate [side 2] + pyruvate [side 2]
Not balanced or not checked. Transport between compartments.

The same reaction in each source database:
- BiGG ACGALpts_1 (ACGALpts 1): Pyruvate [cytosol] + N Acetyl D galactosamine 6 phosphate C8H16NO9P [cytosol] = Phosphoenolpyruvate [cytosol] + N-Acetyl-D-galactosamine [extracellular]
- BiGG ACGALptspp (N-Acetyl-D-galactosamine transport via PEP:Pyr PTS (periplasm)): Pyruvate [cytosol] + N Acetyl D galactosamine 6 phosphate C8H16NO9P [cytosol] = Phosphoenolpyruvate [cytosol] + N-Acetyl-D-galactosamine [periplasm]
